BECC (BRCA1- BRCA2 - BARD1 - BRCC45 - BRCC36 - RAD51)
Signalling relations curated in SPIKE. Organism: Homo sapiens.
holoenzyme complex containing BRCA1 and BRCA2, by a signalosome-like subunit and its role in DNA repair

Complex with members: BRCA1, BRCA2, RAD51, BRCC3, BABAM2